Automatic matches of the figure's words to Homo sapiens gene names (unchecked): APC, TH, CD69, TEC, STAT3, PDC, CD4

Caption: Pathogenesis of chronic GVHD. Early after allo-HCT, donor-type CD4+, and CD8+ T cells including autoreactive CD4+ T cells are activated by host APCs in the lymphoid tissues. The majority of the injected alloreactive T cells differentiate into PSGL1hi Th1/Tc1 cells to cause acute GVHD. At the same time, some of the autoreactive CD4+ T cells differentiate into PSGL1loCD4+ pre-Tfh-like cells via IL-6-Stat3-BCL6 pathway, and they interact with activated donor B cells to augment antibody production, and some of them remain PSGL1hi. The Th1/Tc1 cells infiltrate GVHD target tissues including thymus and bone marrow. Damage of thymic medullary epithelial cells (mTECs) leads to decreased generation of thymic Tregs (tTreg) cells and increased release of autoreactive T cells that are cross-reactive with donor antigen-MHC complex and host antigen-MHC complex. Damage of bone marrow microenvironment results in increased production of autoreactive B cells and reduced production of tolerogenic plasmacytoid dendritic cells (pDCs). Acute GVHD destroys lymphoid tissues. As acute GVHD subside into chronic GVHD, alloreactive pathogenic memory T, especially CD4+ memory T cells, that can cross-react with donor APCs become autoreactive CD4+ T cells and gather in the GVHD target tissue. The de novo-generated autoreactive CD4+ T cells from damaged thymus also infiltrate the GVHD target tissues. The autoreactive CD4+ T cells from both sources interact with donor-type APCs and become CD69+ tissue resident memory T (Trm) cells in the tissues. The PSGL1hi autoreactive Trm cells interact with DCs and macrophages to mediate pathogenesis via their production of cytokines such as TGF-β, IFN-γ, TNF-α, IL-4, IL-17, and IL-22. The pre-Tfh-like PSGL1loCD4+ helper T cells interact with B cells to augment memory B-cell differentiation into plasma cells that produce IgG autoantibodies. IgG autoantibodies enter circulation and deposit in the GVHD target tissues such as skin to augment GVHD pathogenesis.
Paper: Murine Models Provide New Insights Into Pathogenesis of Chronic Graft-Versus-Host Disease in Humans. Qingxiao Song, et al. Front Immunol. 2021;12:700857. PMC8446193, F2
Pathway figure: Murine Models Provide New Insights Into Pathogenesis of Chronic Graft-Versus-Host Disease in Humans
